EC 5.3.1.25: L-fucose isomerase

Class: Isomerases (EC 5.-.-.-) > Intramolecular oxidoreductases (EC 5.3.-.-) > Interconverting aldoses and ketoses (EC 5.3.1.-)
Reaction catalysed:
- L-fucose = L-fuculose
Rhea reactions: L-fucose = L-fuculose (RHEA:17233)
Comments:
- The enzyme binds the closed form of the sugar and catalyzes ring opening to generate a form of open-chain conformation that facilitates the isomerization reaction, which proceeds via an ene-diol mechanism.
- The enzyme from Escherichia coli can also convert D-arabinose to D-ribulose.
- The enzyme from the thermophilic bacterium Caldicellulosiruptor saccharolyticus also converts D-altrose to D-psicose and L-galactose to L-tagatose.
Cofactors recorded on its proteins: Mn(2+) (60)
Pathways recorded on its proteins:
- Carbohydrate degradation; L-fucose degradation; L-lactaldehyde and glycerone phosphate from L-fucose (60)

Swiss-Prot proteins (60 in 60 organisms):
- Bacteroides fragilis (strain ATCC 25285 / DSM 2151 / CCUG 4856 / JCM 11019 / LMG 10263 / NCTC 9343 / Onslow / VPI 2553 / EN-2): fucI (Q5LIN8)
- Bacteroides fragilis (strain YCH46): fucI (Q64ZS4)
- Bacteroides thetaiotaomicron (strain ATCC 29148 / DSM 2079 / JCM 5827 / CCUG 10774 / NCTC 10582 / VPI-5482 / E50): fucI (Q9RQ13)
- Citrobacter koseri (strain ATCC BAA-895 / CDC 4225-83 / SGSC4696): fucI (A8AP13)
- Clostridium perfringens (strain 13 / Type A): fucI (Q8XNL5)
- Escherichia coli (strain 55989 / EAEC): fucI (B7LEY2)
- Escherichia coli (strain ATCC 8739 / DSM 1576 / NBRC 3972 / NCIMB 8545 / WDCM 00012 / Crooks): fucI (B1IU39)
- Escherichia coli (strain K12 / DH10B): fucI (B1XDL1)
- Escherichia coli (strain K12 / MC4100 / BW2952): fucI (C4ZZV7)
- Escherichia coli (strain K12): fucI (P69922)
- Escherichia coli (strain SE11): fucI (B6I6K0)
- Escherichia coli (strain SMS-3-5 / SECEC): fucI (B1LQZ6)
- Escherichia coli (strain UTI89 / UPEC): fucI (Q1R7N8)
- Escherichia coli O127:H6 (strain E2348/69 / EPEC): fucI (B7UHL8)
- Escherichia coli O139:H28 (strain E24377A / ETEC): fucI (A7ZQP6)
- Escherichia coli O157:H7: fucI (Q8X6R5)
- Escherichia coli O157:H7 (strain EC4115 / EHEC): fucI (B5Z4C2)
- Escherichia coli O17:K52:H18 (strain UMN026 / ExPEC): fucI (B7N736)
- Escherichia coli O1:K1 / APEC: fucI (A1AEY9)
- Escherichia coli O45:K1 (strain S88 / ExPEC): fucI (B7MLC3)
- Escherichia coli O6:H1 (strain CFT073 / ATCC 700928 / UPEC): fucI (Q8FEE7)
- Escherichia coli O6:K15:H31 (strain 536 / UPEC): fucI (Q0TE57)
- Escherichia coli O7:K1 (strain IAI39 / ExPEC): fucI (B7NVV0)
- Escherichia coli O8 (strain IAI1): fucI (B7LXL8)
- Escherichia coli O81 (strain ED1a): fucI (B7MZ98)
- Escherichia coli O9:H4 (strain HS): fucI (A8A3T7)
- Haemophilus influenzae (strain ATCC 51907 / DSM 11121 / KW20 / Rd): fucI (P44779)
- Haemophilus influenzae (strain PittEE): fucI (A5UAS8)
- Klebsiella pneumoniae subsp. pneumoniae (strain ATCC 700721 / MGH 78578): fucI (A6TD83)
- Klebsiella variicola (strain 342) (Klebsiella pneumoniae): fucI (B5XUY5)
- Phocaeicola vulgatus (strain ATCC 8482 / DSM 1447 / JCM 5826 / CCUG 4940 / NBRC 14291 / NCTC 11154) (Bacteroides vulgatus): fucI (A6L048)
- Salmonella agona (strain SL483): fucI (B5F4S3)
- Salmonella arizonae (strain ATCC BAA-731 / CDC346-86 / RSK2980): fucI (A9MSA6)
- Salmonella choleraesuis (strain SC-B67): fucI (Q57KE0)
- Salmonella dublin (strain CT_02021853): fucI (B5FTY1)
- Salmonella enteritidis PT4 (strain P125109): fucI (B5QWR0)
- Salmonella gallinarum (strain 287/91 / NCTC 13346): fucI (B5RDV4)
- Salmonella heidelberg (strain SL476): fucI (B4TGN3)
- Salmonella newport (strain SL254): fucI (B4T4X1)
- Salmonella paratyphi A (strain AKU_12601): fucI (B5BF31)
- Salmonella paratyphi A (strain ATCC 9150 / SARB42): fucI (Q5PEK9)
- Salmonella paratyphi B (strain ATCC BAA-1250 / SPB7): fucI (A9N2J1)
- Salmonella paratyphi C (strain RKS4594): fucI (C0PXG5)
- Salmonella schwarzengrund (strain CVM19633): fucI (B4TUJ7)
- Salmonella typhi: fucI (Q8Z429)
- Salmonella typhimurium (strain LT2 / SGSC1412 / ATCC 700720): fucI (Q8ZMC6)
- Shigella dysenteriae serotype 1 (strain Sd197): fucI (Q32CB6)
- Shigella flexneri: fucI (P69923)
- Shigella flexneri serotype 5b (strain 8401): fucI (Q0T157)
- Streptococcus pneumoniae (strain 70585): fucI (C1CB02)
- Streptococcus pneumoniae (strain ATCC 700669 / Spain 23F-1): fucI (B8ZPZ6)
- Streptococcus pneumoniae (strain ATCC BAA-255 / R6): fucI (Q8DN24)
- Streptococcus pneumoniae (strain CGSP14): fucI (B2INH7)
- Streptococcus pneumoniae (strain Hungary19A-6): fucI (B1I9W8)
- Streptococcus pneumoniae (strain JJA): fucI (C1CHF7)
- Streptococcus pneumoniae (strain P1031): fucI (C1CND0)
- Streptococcus pneumoniae (strain Taiwan19F-14): fucI (C1CU77)
- Streptococcus pneumoniae serotype 2 (strain D39 / NCTC 7466): fucI (Q04I16)
- Streptococcus pneumoniae serotype 4 (strain ATCC BAA-334 / TIGR4): fucI (Q97N97)
- Vibrio vulnificus (strain YJ016): fucI (Q7MJI2)
